MNXR164737: reaction in the MetaNetX namespace

Reaction: H(+) (MNXM1) + ADP (MNXM40333) + 3-{[(2S,3S,4S,5R)-2-amino-3,4,6-trihydroxy-5-phosphohexyl]amino}-5-hydroxybenzoyl-[acp] (MNXM743737) = ATP (MNXM3) + 3-{[(2S,3S,4S,5R)-2-amino-3,4,5,6-tetrahydroxyhexyl]amino}-5-hydroxybenzoyl-[acp] (MNXM743736)
Mass and charge balanced.

The same reaction in each source database:
- MetaCyc RXN-20318: ATP + 3-{[(2S,3S,4S,5R)-2-amino-3,4,5,6-tetrahydroxyhexyl]amino}-5-hydroxybenzoyl-[acp] => 3-{[(2S,3S,4S,5R)-2-amino-3,4,6-trihydroxy-5-phosphohexyl]amino}-5-hydroxybenzoyl-[acp] + ADP + H+
